Silicon Dioxide (part 3 of 4)
Homo sapiens, Comparative Toxicogenomics Database, MeSH D012822

- CXCL16 mRNA promotes the reaction [Silicon Dioxide results in increased expression of and results in increased secretion of CXCL8 protein] (PMID 34653535)
- CXCL16 mRNA promotes the reaction [Silicon Dioxide results in increased expression of and results in increased secretion of IL1A protein] (PMID 34653535)
- CXCL16 mRNA promotes the reaction [Silicon Dioxide results in increased expression of and results in increased secretion of IL1B protein] (PMID 34653535)
- CXCL16 mRNA promotes the reaction [Silicon Dioxide results in increased expression of and results in increased secretion of IL6 protein] (PMID 34653535)
- CXCL16 mRNA promotes the reaction [Silicon Dioxide results in increased expression of and results in increased secretion of TGFA protein] (PMID 34653535)
- 4-(4-fluorophenyl)-2-(4-hydroxyphenyl)-5-(4-pyridyl)imidazole inhibits the reaction [Silicon Dioxide analog results in increased secretion of CXCL8 protein] (PMID 24844442)
- fisetin inhibits the reaction [Silicon Dioxide results in increased expression of CXCL8 mRNA] (PMID 22931364)
- IL1RN protein inhibits the reaction [Silicon Dioxide results in increased expression of CXCL8 mRNA] (PMID 32316988)
- IL1RN protein inhibits the reaction [Silicon Dioxide results in increased secretion of CXCL8 protein] (PMID 32316988)
- N-((2-(hydroxyaminocarbonyl)methyl)-4-methylpentanoyl)-3-(2'-naphthyl)alanylalanine, 2-aminoethylamide inhibits the reaction [Silicon Dioxide analog results in increased secretion of CXCL8 protein] (PMID 24844442)
- N-((2-(hydroxyaminocarbonyl)methyl)-4-methylpentanoyl)-3-(2'-naphthyl)alanylalanine, 2-aminoethylamide inhibits the reaction [Silicon Dioxide results in increased expression of CXCL8 mRNA] (PMID 21540303)
- OLR1 mRNA promotes the reaction [Silicon Dioxide results in increased expression of and results in increased secretion of CXCL8 protein] (PMID 34653535)
- RELA mutant form inhibits the reaction [Silicon Dioxide analog results in increased secretion of CXCL8 protein] (PMID 24844442)
- RTKI cpd inhibits the reaction [Silicon Dioxide analog results in increased secretion of CXCL8 protein] (PMID 24844442)
- SCARB1 mRNA promotes the reaction [Silicon Dioxide results in increased expression of and results in increased secretion of CXCL8 protein] (PMID 34653535)
- Silicon Dioxide results in increased expression of and results in increased secretion of CXCL8 protein (PMID 34653535)
- THRA protein affects the reaction [Triiodothyronine inhibits the reaction [Silicon Dioxide results in increased expression of CYCS mRNA]] (PMID 32223187)
- Triiodothyronine inhibits the reaction [Silicon Dioxide results in increased expression of CYCS mRNA] (PMID 32223187)
- DNMT1 protein promotes the reaction [Silicon Dioxide results in increased methylation of PARP1 promoter] (PMID 22265868)
- Silicon Dioxide results in increased expression of and affects the localization of and results in increased activity of EGR1 protein (PMID 23874821)
- U 0126 inhibits the reaction [Silicon Dioxide results in increased expression of EGR1 mRNA] (PMID 23874821)
- U 0126 inhibits the reaction [Silicon Dioxide results in increased expression of EGR1 protein] (PMID 23874821)
- ENTPD1 protein inhibits the reaction [Silicon Dioxide analog results in increased expression of IL6 protein] (PMID 24793913)
- FAS gene SNP affects the susceptibility to Silicon Dioxide (PMID 18666137)
- [FLOT1 protein co-treated with FLOT2 protein] affects the uptake of Silicon Dioxide (PMID 22669515)
- MIR200C mRNA inhibits the reaction [Silicon Dioxide results in increased expression of FN1 protein] (PMID 29113749)
- NFE2L2 protein promotes the reaction [tanshinone inhibits the reaction [Silicon Dioxide results in increased expression of FN1 protein]] (PMID 32097614)
- pirfenidone inhibits the reaction [Silicon Dioxide results in increased expression of FN1 protein] (PMID 39855310)
- shikonin inhibits the reaction [Silicon Dioxide results in increased expression of FN1 protein] (PMID 39855310)
- [Silicon Dioxide results in increased secretion of TGFB1 protein] which results in increased expression of FN1 protein (PMID 29113749)
- tanshinone inhibits the reaction [Silicon Dioxide results in increased expression of FN1 protein] (PMID 32097614)
- PARP1 protein inhibits the reaction [Silicon Dioxide results in increased expression of H2AX protein modified form] (PMID 28757444)
- tanshinone promotes the reaction [Silicon Dioxide results in increased expression of HMOX1 protein] (PMID 32097614)
- [Silicon Dioxide analog co-treated with Silver] results in increased expression of HSPA5 mRNA (PMID 22245057)
- IL1RN protein inhibits the reaction [Silicon Dioxide results in increased expression of ICAM1 mRNA] (PMID 32316988)
- IL1RN protein affects the reaction [Silicon Dioxide results in increased secretion of IL1A protein] (PMID 32316988)
- IL1RN protein inhibits the reaction [Silicon Dioxide results in increased expression of IL1A mRNA] (PMID 32316988)
- OLR1 mRNA promotes the reaction [Silicon Dioxide results in increased expression of and results in increased secretion of IL1A protein] (PMID 34653535)
- SCARB1 mRNA promotes the reaction [Silicon Dioxide results in increased expression of and results in increased secretion of IL1A protein] (PMID 34653535)
- Silicon Dioxide results in increased expression of and results in increased secretion of IL1A protein (PMID 34653535)
- bafilomycin A inhibits the reaction [[Lipopolysaccharides co-treated with Silicon Dioxide] results in increased secretion of IL1B protein] (PMID 18604214)
- Cytochalasin D inhibits the reaction [[Lipopolysaccharides co-treated with Silicon Dioxide] results in increased cleavage of and results in increased secretion of IL1B protein] (PMID 18604214)
- IL1RN protein inhibits the reaction [Silicon Dioxide results in increased expression of IL1B mRNA] (PMID 32316988)
- IL1RN protein inhibits the reaction [Silicon Dioxide results in increased secretion of IL1B protein] (PMID 32316988)
- [Lipopolysaccharides co-treated with Silicon Dioxide] results in increased cleavage of and results in increased secretion of IL1B protein (PMID 18604214)
- [Lipopolysaccharides co-treated with Silicon Dioxide] results in increased secretion of IL1B protein (PMID 30414920)
- manganese (III) meso-tetrakis(N-ethylpyridinium-2-yl)porphyrin inhibits the reaction [[Silicon Dioxide co-treated with ferric chloride] results in increased expression of IL1B mRNA] (PMID 28512001)
- N-(1,2,3,5,6,7-hexahydro-S-indacen-4-ylcarbamoyl)-4-(2-hydroxy-2-propanyl)-2-furansulfonamide inhibits the reaction [Silicon Dioxide results in increased secretion of IL1B protein] (PMID 34969174)
- N-(2-cyclohexyloxy-4-nitrophenyl)methanesulfonamide inhibits the reaction [Silicon Dioxide results in increased secretion of IL1B protein] (PMID 19580863)
- OLR1 mRNA promotes the reaction [Silicon Dioxide results in increased expression of and results in increased secretion of IL1B protein] (PMID 34653535)
- Pentetic Acid inhibits the reaction [[Silicon Dioxide co-treated with ferric chloride] results in increased expression of IL1B mRNA] (PMID 28512001)
- SCARB1 mRNA promotes the reaction [Silicon Dioxide results in increased expression of and results in increased secretion of IL1B protein] (PMID 34653535)
- SCGB1A1 protein inhibits the reaction [Silicon Dioxide results in increased expression of IL1B mRNA] (PMID 33012733)
- SCGB1A1 protein inhibits the reaction [Silicon Dioxide results in increased expression of IL1B protein] (PMID 33012733)
- [Silicon Dioxide co-treated with ferric chloride] results in increased expression of IL1B mRNA (PMID 28512001)
- [Silicon Dioxide co-treated with Lipopolysaccharides] results in increased expression of IL1B mRNA (PMID 30414920)
- Silicon Dioxide results in increased expression of and results in increased secretion of IL1B protein (PMID 34653535)
- THRA protein affects the reaction [Triiodothyronine inhibits the reaction [Silicon Dioxide results in increased expression of IL1B mRNA]] (PMID 32223187)
- THRA protein affects the reaction [Triiodothyronine inhibits the reaction [Silicon Dioxide results in increased secretion of IL1B protein]] (PMID 32223187)
- tricyclodecane-9-yl-xanthogenate inhibits the reaction [[Silicon Dioxide co-treated with ferric chloride] results in increased expression of IL1B mRNA] (PMID 28512001)
- Triiodothyronine inhibits the reaction [Silicon Dioxide results in increased expression of IL1B mRNA] (PMID 32223187)
- Triiodothyronine inhibits the reaction [Silicon Dioxide results in increased secretion of IL1B protein] (PMID 32223187)
- tyrosyl-valyl-alanyl-aspartic acid fluoromethyl ketone analog inhibits the reaction [[Lipopolysaccharides co-treated with Silicon Dioxide] results in increased secretion of IL1B protein] (PMID 30414920)
- IL1RN protein inhibits the reaction [Silicon Dioxide results in increased expression of IL6 mRNA] (PMID 32316988)
- IL1RN protein inhibits the reaction [Silicon Dioxide results in increased expression of SELE mRNA] (PMID 32316988)
- IL1RN protein inhibits the reaction [Silicon Dioxide results in increased expression of TNF mRNA] (PMID 32316988)
- IL1RN protein inhibits the reaction [Silicon Dioxide results in increased secretion of IL6 protein] (PMID 32316988)
- IL1RN protein inhibits the reaction [Silicon Dioxide results in increased secretion of TNF protein] (PMID 32316988)
- SULF1 mRNA promotes the reaction [Silicon Dioxide results in increased expression of IL24 mRNA] (PMID 29673857)
- 4-(4-fluorophenyl)-2-(4-hydroxyphenyl)-5-(4-pyridyl)imidazole inhibits the reaction [Silicon Dioxide analog results in increased secretion of IL6 protein] (PMID 24844442)
- Clopidogrel promotes the reaction [Silicon Dioxide analog results in increased expression of IL6 protein] (PMID 24793913)
- fisetin inhibits the reaction [Silicon Dioxide results in increased expression of IL6 mRNA] (PMID 22931364)
- MRS 2211 promotes the reaction [Silicon Dioxide analog results in increased expression of IL6 protein] (PMID 24793913)
- N-(2-cyclohexyloxy-4-nitrophenyl)methanesulfonamide inhibits the reaction [Silicon Dioxide results in increased secretion of IL6 protein] (PMID 19580863)
- N-((2-(hydroxyaminocarbonyl)methyl)-4-methylpentanoyl)-3-(2'-naphthyl)alanylalanine, 2-aminoethylamide inhibits the reaction [Silicon Dioxide analog results in increased secretion of IL6 protein] (PMID 24844442)
- NF157 compound inhibits the reaction [Silicon Dioxide analog results in increased expression of IL6 protein] (PMID 24793913)
- OLR1 mRNA promotes the reaction [Silicon Dioxide results in increased expression of and results in increased secretion of IL6 protein] (PMID 34653535)
- pyridoxal phosphate-6-azophenyl-2',4'-disulfonic acid inhibits the reaction [Silicon Dioxide analog results in increased expression of IL6 protein] (PMID 24793913)
- RELA mutant form inhibits the reaction [Silicon Dioxide analog results in increased secretion of IL6 protein] (PMID 24844442)
- RTKI cpd inhibits the reaction [Silicon Dioxide analog results in increased secretion of IL6 protein] (PMID 24844442)
- SCARB1 mRNA promotes the reaction [Silicon Dioxide results in increased expression of and results in increased secretion of IL6 protein] (PMID 34653535)
- SCGB1A1 protein inhibits the reaction [Silicon Dioxide results in increased expression of IL6 mRNA] (PMID 33012733)
- SCGB1A1 protein inhibits the reaction [Silicon Dioxide results in increased expression of IL6 protein] (PMID 33012733)
- Silicon Dioxide results in increased expression of and results in increased secretion of IL6 protein (PMID 34653535)
- Suramin inhibits the reaction [Silicon Dioxide analog results in increased expression of IL6 protein] (PMID 24793913)
- THRA protein affects the reaction [Triiodothyronine inhibits the reaction [Silicon Dioxide results in increased expression of IL6 mRNA]] (PMID 32223187)
- THRA protein affects the reaction [Triiodothyronine inhibits the reaction [Silicon Dioxide results in increased secretion of IL6 protein]] (PMID 32223187)
- Triiodothyronine inhibits the reaction [Silicon Dioxide results in increased expression of IL6 mRNA] (PMID 32223187)
- Triiodothyronine inhibits the reaction [Silicon Dioxide results in increased secretion of IL6 protein] (PMID 32223187)
- Acetylcysteine inhibits the reaction [Silicon Dioxide results in increased phosphorylation of JAK2 protein] (PMID 29894800)
- alpha-cyano-(3,4-dihydroxy)-N-benzylcinnamide inhibits the reaction [Silicon Dioxide results in increased phosphorylation of JAK2 protein] (PMID 29894800)
- Acetylcysteine inhibits the reaction [Silicon Dioxide results in increased phosphorylation of JUN protein] (PMID 35689653)
- JUN protein promotes the reaction [Silicon Dioxide results in decreased expression of SFTPA1 protein] (PMID 35689653)
- JUN protein promotes the reaction [Silicon Dioxide results in decreased expression of SFTPB protein] (PMID 35689653)
- pyrazolanthrone inhibits the reaction [Silicon Dioxide results in increased phosphorylation of JUN protein] (PMID 35689653)
- [SULF1 mRNA results in increased susceptibility to Silicon Dioxide] which results in increased expression of JUN mRNA (PMID 29673857)
- tanshinone promotes the reaction [Silicon Dioxide results in decreased expression of KEAP1 protein] (PMID 32097614)
- LGALS3 protein affects the reaction [[Silicon Dioxide results in increased abundance of Silicon] which results in increased expression of SNAI1 protein] (PMID 39353502)
- LGALS3 protein affects the reaction [[Silicon Dioxide results in increased abundance of Silicon] which results in increased phosphorylation of PIK3R1 protein] (PMID 39353502)
- [Silicon Dioxide results in increased abundance of Silicon] which results in increased expression of LGALS3 protein (PMID 39353502)
- [Silicon Dioxide results in increased secretion of TGFB1 protein] which results in increased expression of LNCRNA-ATB mRNA (PMID 29113749)
- Acetylcysteine inhibits the reaction [Silicon Dioxide results in increased phosphorylation of MAPK8 protein] (PMID 35689653)
- pyrazolanthrone inhibits the reaction [Silicon Dioxide results in increased phosphorylation of MAPK8 protein] (PMID 35689653)
- Acetylcysteine inhibits the reaction [Silicon Dioxide results in increased phosphorylation of MAPK9 protein] (PMID 35689653)
- pyrazolanthrone inhibits the reaction [Silicon Dioxide results in increased phosphorylation of MAPK9 protein] (PMID 35689653)
- MIR200C mRNA inhibits the reaction [Silicon Dioxide results in increased expression of VIM protein] (PMID 29113749)
- MIR200C mRNA inhibits the reaction [Silicon Dioxide results in increased expression of ZEB1 protein] (PMID 29113749)
- MIR30A inhibits the reaction [Silicon Dioxide results in increased expression of SNAI1 mRNA] (PMID 37543170)
- MIR30A inhibits the reaction [Silicon Dioxide results in increased expression of SNAI1 protein] (PMID 37543170)
- MIR30A inhibits the reaction [Silicon Dioxide results in increased expression of VIM mRNA] (PMID 37543170)
- MIR30A mRNA inhibits the reaction [Silicon Dioxide results in increased expression of VIM protein] (PMID 37543170)
- SULF1 mRNA promotes the reaction [Silicon Dioxide results in increased expression of MMP1 mRNA] (PMID 29673857)
- fisetin inhibits the reaction [Silicon Dioxide results in increased expression of MMP9 mRNA] (PMID 22931364)
- bafilomycin A1 promotes the reaction [[Silicon Dioxide co-treated with Vitamin D] results in increased expression of NFE2L2 protein] (PMID 30698894)
- bafilomycin A1 promotes the reaction [Silicon Dioxide results in increased expression of NFE2L2 protein] (PMID 30698894)
- NFE2L2 protein promotes the reaction [tanshinone inhibits the reaction [Silicon Dioxide results in decreased expression of SMAD7 protein]] (PMID 32097614)
- NFE2L2 protein promotes the reaction [tanshinone inhibits the reaction [Silicon Dioxide results in increased expression of TGFB1 protein]] (PMID 32097614)
- NFE2L2 protein promotes the reaction [tanshinone inhibits the reaction [Silicon Dioxide results in increased expression of VIM protein]] (PMID 32097614)
- NFE2L2 protein promotes the reaction [tanshinone inhibits the reaction [Silicon Dioxide results in increased phosphorylation of SMAD3 protein]] (PMID 32097614)
- [Silicon Dioxide co-treated with Vitamin D] results in increased expression of NFE2L2 protein (PMID 30698894)
- Silicon Dioxide results in increased expression of and affects the localization of NFE2L2 protein (PMID 19602432)
- tanshinone promotes the reaction [Silicon Dioxide results in increased expression of NFE2L2 protein] (PMID 32097614)
- NFKB1 gene SNP affects the susceptibility to Silicon Dioxide (PMID 18666137)
- Desipramine inhibits the reaction [Silicon Dioxide results in increased expression of NLRP3 protein] (PMID 34969174)
- N-(1,2,3,5,6,7-hexahydro-S-indacen-4-ylcarbamoyl)-4-(2-hydroxy-2-propanyl)-2-furansulfonamide inhibits the reaction [Silicon Dioxide results in increased expression of NLRP3 protein] (PMID 34969174)
- SCGB1A1 protein inhibits the reaction [Silicon Dioxide results in increased expression of NLRP3 protein] (PMID 33012733)
- [Silicon Dioxide co-treated with Lipopolysaccharides] results in increased activity of NLRP3 protein (PMID 18604214)
- tanshinone promotes the reaction [Silicon Dioxide results in increased expression of NQO1 protein] (PMID 32097614)
- Decitabine inhibits the reaction [Silicon Dioxide results in decreased expression of PARP1 mRNA] (PMID 20123007)
- PARP1 protein results in decreased susceptibility to Silicon Dioxide (PMID 28757444)
- SIRT1 protein inhibits the reaction [Silicon Dioxide results in increased expression of PARP1 protein modified form] (PMID 31082419)
- Silicon Dioxide results in increased secretion of [PDGFB protein binds to PDGFB protein] (PMID 22300531)
- [Silicon Dioxide results in increased abundance of Silicon] which results in increased phosphorylation of PIK3R1 protein (PMID 39353502)
- 2-(4-morpholinyl)-8-phenyl-4H-1-benzopyran-4-one inhibits the reaction [Silicon Dioxide results in increased expression of PTGS2 protein] (PMID 29894800)
- Acetylcysteine inhibits the reaction [Silicon Dioxide results in increased expression of PTGS2 protein] (PMID 29894800)
- AG 1879 inhibits the reaction [Silicon Dioxide results in increased expression of PTGS2 protein] (PMID 29894800)
- alpha-cyano-(3,4-dihydroxy)-N-benzylcinnamide inhibits the reaction [Silicon Dioxide results in increased expression of PTGS2 protein] (PMID 29894800)
- STAT3 protein promotes the reaction [Silicon Dioxide results in increased expression of PTGS2 protein] (PMID 29894800)
- SCARB1 mRNA promotes the reaction [Silicon Dioxide results in increased expression of and results in increased secretion of TGFA protein] (PMID 34653535)
- SCGB1A1 protein inhibits the reaction [Silicon Dioxide results in increased expression of TNF mRNA] (PMID 33012733)
- SCGB1A1 protein inhibits the reaction [Silicon Dioxide results in increased expression of TNF protein] (PMID 33012733)
- [SULF1 mRNA results in increased susceptibility to Silicon Dioxide] which results in increased expression of SERPINE1 mRNA (PMID 29673857)
- Acetylcysteine inhibits the reaction [Silicon Dioxide results in decreased expression of SFTPA1 protein] (PMID 35689653)
- pyrazolanthrone inhibits the reaction [Silicon Dioxide results in decreased expression of SFTPA1 protein] (PMID 35689653)
- Acetylcysteine inhibits the reaction [Silicon Dioxide results in decreased expression of SFTPB protein] (PMID 35689653)
- pyrazolanthrone inhibits the reaction [Silicon Dioxide results in decreased expression of SFTPB protein] (PMID 35689653)
- pyrazolanthrone inhibits the reaction [Silicon Dioxide promotes the reaction [Cycloheximide results in decreased expression of SIRT1 protein]] (PMID 31082419)
- pyrazolanthrone inhibits the reaction [Silicon Dioxide results in decreased expression of SIRT1 protein] (PMID 31082419)
- Silicon Dioxide promotes the reaction [Cycloheximide results in decreased expression of SIRT1 protein] (PMID 31082419)
- Silicon Dioxide promotes the reaction [SIRT1 protein binds to TP53 protein] (PMID 31082419)
- Silicon Dioxide results in decreased expression of and affects the localization of SIRT1 protein (PMID 31082419)
- SIRT1 protein inhibits the reaction [Silicon Dioxide results in increased acetylation of and results in increased phosphorylation of and affects the localization of TP53 protein] (PMID 31082419)
- tanshinone inhibits the reaction [Silicon Dioxide results in increased phosphorylation of SMAD3 protein] (PMID 32097614)
- tanshinone inhibits the reaction [Silicon Dioxide results in decreased expression of SMAD7 protein] (PMID 32097614)
- [Silicon Dioxide results in increased abundance of Silicon] which results in increased expression of SNAI1 protein (PMID 39353502)
- SNAI1 protein affects the reaction [Silicon Dioxide results in increased expression of VIM mRNA] (PMID 37543170)
- SNAI1 protein affects the reaction [Silicon Dioxide results in increased expression of VIM protein] (PMID 37543170)
- 3-methyladenine inhibits the reaction [Silicon Dioxide results in decreased expression of SQSTM1 protein] (PMID 32061152)
- ABT-737 promotes the reaction [Silicon Dioxide results in decreased expression of SQSTM1 protein] (PMID 32061152)
- [Silicon Dioxide co-treated with bafilomycin A1] results in increased expression of SQSTM1 protein (PMID 30698894)
- [Silicon Dioxide co-treated with Vitamin D co-treated with bafilomycin A1] results in increased expression of SQSTM1 protein (PMID 30698894)
- 2-(4-morpholinyl)-8-phenyl-4H-1-benzopyran-4-one inhibits the reaction [Silicon Dioxide results in increased phosphorylation of SRC protein] (PMID 29894800)
- Acetylcysteine inhibits the reaction [Silicon Dioxide results in increased phosphorylation of SRC protein] (PMID 29894800)
- AG 1879 inhibits the reaction [Silicon Dioxide results in increased phosphorylation of SRC protein] (PMID 29894800)
- 2-(4-morpholinyl)-8-phenyl-4H-1-benzopyran-4-one inhibits the reaction [Silicon Dioxide results in increased phosphorylation of and results in increased activity of STAT3 protein] (PMID 29894800)
- Acetylcysteine inhibits the reaction [Silicon Dioxide results in increased phosphorylation of and results in increased activity of STAT3 protein] (PMID 29894800)
- AG 1879 inhibits the reaction [Silicon Dioxide results in increased phosphorylation of and results in increased activity of STAT3 protein] (PMID 29894800)
- alpha-cyano-(3,4-dihydroxy)-N-benzylcinnamide inhibits the reaction [Silicon Dioxide results in increased phosphorylation of and results in increased activity of STAT3 protein] (PMID 29894800)
- Silicon Dioxide results in increased phosphorylation of and results in increased activity of STAT3 protein (PMID 29894800)
- SULF1 mRNA results in increased susceptibility to Silicon Dioxide (PMID 29673857)
- [SULF1 mRNA results in increased susceptibility to Silicon Dioxide] which results in increased expression of VEGFA mRNA (PMID 29673857)
- 4-(4-fluorophenyl)-2-(4-hydroxyphenyl)-5-(4-pyridyl)imidazole inhibits the reaction [Silicon Dioxide analog results in increased secretion of TGFA protein] (PMID 24844442)
- N-((2-(hydroxyaminocarbonyl)methyl)-4-methylpentanoyl)-3-(2'-naphthyl)alanylalanine, 2-aminoethylamide inhibits the reaction [Silicon Dioxide analog results in increased secretion of TGFA protein] (PMID 24844442)
- Silicon Dioxide results in increased expression of and results in increased secretion of TGFA protein (PMID 34653535)
- Niacin inhibits the reaction [Silicon Dioxide results in increased expression of TGFB1 mRNA] (PMID 19337903)
- Niacin inhibits the reaction [Silicon Dioxide results in increased expression of TGFB1 protein] (PMID 19337903)
- [Silicon Dioxide results in increased secretion of TGFB1 protein] which results in increased expression of VIM protein (PMID 29113749)
- [Silicon Dioxide results in increased secretion of TGFB1 protein] which results in increased expression of ZEB1 protein (PMID 29113749)
- tanshinone inhibits the reaction [Silicon Dioxide results in increased expression of TGFB1 protein] (PMID 32097614)
- Taurine inhibits the reaction [Silicon Dioxide results in increased expression of TGFB1 mRNA] (PMID 19337903)
- Taurine inhibits the reaction [Silicon Dioxide results in increased expression of TGFB1 protein] (PMID 19337903)
- THRA protein affects the reaction [Triiodothyronine inhibits the reaction [Silicon Dioxide results in increased expression of TNF mRNA]] (PMID 32223187)
- THRA protein affects the reaction [Triiodothyronine inhibits the reaction [Silicon Dioxide results in increased secretion of TNF protein]] (PMID 32223187)
- [Lipopolysaccharides co-treated with Silicon Dioxide] results in increased secretion of TNF protein (PMID 30414920)
- manganese (III) meso-tetrakis(N-ethylpyridinium-2-yl)porphyrin inhibits the reaction [[Silicon Dioxide co-treated with ferric chloride] results in increased expression of TNF mRNA] (PMID 28512001)
- Pentetic Acid inhibits the reaction [[Silicon Dioxide co-treated with ferric chloride] results in increased expression of TNF mRNA] (PMID 28512001)
- [Silicon Dioxide co-treated with ferric chloride] results in increased expression of TNF mRNA (PMID 28512001)
- [Silicon Dioxide co-treated with Lipopolysaccharides] results in increased expression of TNF mRNA (PMID 30414920)
- [titanium dioxide co-treated with Silicon Dioxide] results in increased expression of TNF protein (PMID 19875681)
- tricyclodecane-9-yl-xanthogenate inhibits the reaction [[Silicon Dioxide co-treated with ferric chloride] results in increased expression of TNF mRNA] (PMID 28512001)
- Triiodothyronine inhibits the reaction [Silicon Dioxide results in increased expression of TNF mRNA] (PMID 32223187)
- Triiodothyronine inhibits the reaction [Silicon Dioxide results in increased secretion of TNF protein] (PMID 32223187)
- Ascorbic Acid inhibits the reaction [Silicon Dioxide results in increased expression of TP53 mRNA] (PMID 22245848)
- Ascorbic Acid inhibits the reaction [Silicon Dioxide results in increased expression of TP53 protein] (PMID 22245848)
- fisetin inhibits the reaction [Silicon Dioxide results in increased expression of TP53 mRNA] (PMID 22931364)
- Silicon Dioxide results in increased acetylation of and results in increased phosphorylation of and affects the localization of TP53 protein (PMID 31082419)
- [Silicon Dioxide co-treated with Vitamin D co-treated with bafilomycin A1] results in increased expression of VDR protein (PMID 30698894)
- [Silicon Dioxide co-treated with Vitamin D] results in increased expression of VDR protein (PMID 30698894)
- tanshinone inhibits the reaction [Silicon Dioxide results in increased expression of VIM protein] (PMID 32097614)
- [Silicon Dioxide analog co-treated with Silver] results in increased splicing of XBP1 mRNA (PMID 22245057)
- RS 102895 inhibits the reaction [Silicon Dioxide results in increased expression of ZC3H12A protein] (PMID 26163174)

Effects on cell and tissue processes:
- Silicon Dioxide results in decreased actin cytoskeleton organization, in Human Umbilical Vein Endothelial Cells (PMID 29658397)
- 2-(4-morpholinyl)-8-phenyl-4H-1-benzopyran-4-one inhibits the reaction [Silicon Dioxide results in increased activation of protein kinase B activity], in Keratinocytes, Cell Line (PMID 29894800)
- Acetylcysteine inhibits the reaction [Silicon Dioxide results in increased activation of protein kinase B activity], in Keratinocytes, Cell Line (PMID 29894800)
